Organism: Homo sapiens
EC: 1.3.5.1, 1.1.5.-
Location: Peripheral membrane protein; Mitochondrion inner membrane; Matrix side
General function: Involved in electron carrier activity
Specific function: Flavoprotein (FP) subunit of succinate dehydrogenase (SDH) that is involved in complex II of the mitochondrial electron transport chain and is responsible for transferring electrons from succinate to ubiquinone (coenzyme Q). Can act as a tumor suppressor.
Domains: FAD_binding_2 (PF00890), Succ_DH_flav_C (PF02910)

Reactions
reaction R02164 (experimental data)

Associated metabolites
FAD; Fe2+; Succinic acid (PMID 17139284, 17016423, 16484232, 10779596, 12231007); Ubiquinone-1; Ubiquinol 8; Fumaric acid; Sulfide; QH2; Ubiquinone-2; Coenzyme Q10; QH(2)

Pathways
2-ketoglutarate dehydrogenase complex deficiency (SMP00549); Alzheimer disease (map05010); Citrate cycle (TCA cycle) (map00020); Citric Acid Cycle (SMP00057); Congenital lactic acidosis (SMP00546); Fumarase deficiency (SMP00547); Glutaminolysis and Cancer (SMP02298); Huntington disease (map05016); Mitochondrial complex II deficiency (SMP00548); Oxidative phosphorylation (map00190); Oxidative phosphorylation (map00190); Parkinson disease (map05012); Pyruvate dehydrogenase deficiency (E2) (SMP00551); Pyruvate dehydrogenase deficiency (E3) (SMP00550); The oncogenic action of 2-hydroxyglutarate (SMP02291); The oncogenic action of D-2-hydroxyglutarate in  Hydroxygluaricaciduria (SMP02359); The Oncogenic Action of Fumarate (SMP02295); The oncogenic action of L-2-hydroxyglutarate in  Hydroxygluaricaciduria (SMP02358); The Oncogenic Action of Succinate (SMP02292); tricarboxylic acid cycle; Warburg Effect (SMP00654)

Gene Ontology
Biological process: tricarboxylic acid cycle; nervous system development; respiratory electron transport chain; succinate metabolic process
Cellular component: mitochondrial respiratory chain complex II
Function: catalytic activity; nucleoside binding; purine nucleoside binding; adenyl nucleotide binding; oxidoreductase activity; fad or fadh2 binding; binding; oxidoreductase activity, acting on the ch-ch group of donors; electron carrier activity
Molecular function: succinate dehydrogenase (ubiquinone) activity; flavin adenine dinucleotide binding
Process: generation of precursor metabolites and energy; electron transport chain; cellular metabolic process; metabolic process; oxidation reduction; cofactor metabolic process; coenzyme metabolic process; acetyl-coa metabolic process; acetyl-coa catabolic process; tricarboxylic acid cycle

References
PMID 14702039, PMID 15489334, PMID 19608861, PMID 15242332, PMID 7798181, PMID 8142412, PMID 10746566, PMID 7550341, PMID 19628817, PMID 12794685

Protein: Succinate dehydrogenase [ubiquinone] flavoprotein subunit, mitochondrial (gene SDHA, UniProt P31040, HMDBP00150, locus 5p15); also called Flavoprotein subunit of complex II, Fp